iECDH10B_1368: Nitrogen Metabolism
Organism: Escherichia coli str. K-12 substr. DH10B
13 reactions and 16 genes.

reaction | equation | compartment | EC | gene rule | PMID
42A12BOOXpp: 4-(2-Aminoethyl)-1,2-benzenediol:oxygen oxidoreductase(deaminating)(flavin-containing) | Dopamine + H2O + O2 -> 3,4-Dihydroxyphenylacetaldehyde + Hydrogen peroxide + Ammonium | periplasm | 1.4.3.4, 1.4.9.2, 1.4.3.21, 1.4.99.4 | tynA [ECDH10B_1511] | -
ALLTN: Allantoinase | Allantoin + H2O -> Allantoate + H+ | cytosol | 3.5.2.5 | allB [ECDH10B_0468] | -
CYNTAH: Cyanate aminohydrolase | Cyanate + 3 H+ + Bicarbonate -> 2 CO2 + Ammonium | cytosol | 4.2.1.104 | cynS [ECDH10B_1353] | -
NHFRBO: NADH:flavorubredoxin oxidoreductase | H+ + Nicotinamide adenine dinucleotide - reduced + 2 Nitric oxide -> H2O + Nitrous oxide + Nicotinamide adenine dinucleotide | cytosol | 1.7.1.14 | norV [ECDH10B_2878] and norW [ECDH10B_2879] | -
NO3R1bpp: Nitrate reductase (Ubiquinol-8) | Nitrate [periplasm] + Ubiquinol-8 [cytosol] -> H2O [periplasm] + Nitrite [periplasm] + Ubiquinone-8 [cytosol] | several | - | (napB [ECDH10B_2360] and napA [ECDH10B_2363]) and napC [ECDH10B_2359] and napG [ECDH10B_2362] and napH [ECDH10B_2361] | -
NTRIR3pp: Nitrite Reductase (Ubiquinole-8, periplasm) | 2 H+ [periplasm] + Nitrite [periplasm] + 3 Ubiquinol-8 [cytosol] -> 2 H2O [periplasm] + Ammonium [periplasm] + 3 Ubiquinone-8 [cytosol] | several | - | nrfA [ECDH10B_4260] and nrfB and nrfC [ECDH10B_4263] and nrfD [ECDH10B_4264] | -
NTRIR4pp: Nitrite Reductase (Menaquinole-8, periplasm) | 2 H+ [periplasm] + 3 Menaquinol 8 [cytosol] + Nitrite [periplasm] -> 2 H2O [periplasm] + 3 Menaquinone 8 [cytosol] + Ammonium [periplasm] | several | - | nrfA [ECDH10B_4260] and nrfB and nrfC [ECDH10B_4263] and nrfD [ECDH10B_4264] | -
NO3R2bpp: Nitrate reductase (Menaquinol-8) (periplasm) | Menaquinol 8 [cytosol] + Nitrate [periplasm] -> H2O [periplasm] + Menaquinone 8 [cytosol] + Nitrite [periplasm] | several | 1.7.99.4 | (napB [ECDH10B_2360] and napA [ECDH10B_2363]) and napC [ECDH10B_2359] | -
NODOx: Nitric oxide dioxygenase | Nicotinamide adenine dinucleotide - reduced + 2 Nitric oxide + 2 O2 -> H+ + Nicotinamide adenine dinucleotide + 2 Nitrate | cytosol | 1.14.12.17 | hmp [ECDH10B_2719] | -
NODOy: Nitric oxide dioxygenase | Nicotinamide adenine dinucleotide phosphate - reduced + 2 Nitric oxide + 2 O2 -> H+ + Nicotinamide adenine dinucleotide phosphate + 2 Nitrate | cytosol | 1.14.12.17 | hmp [ECDH10B_2719] | -
PEAMNOpp: Phenethylamine oxidase | H2O + O2 + Phenethylamine -> Hydrogen peroxide + Ammonium + Phenylacetaldehyde | periplasm | 1.4.3.4, 1.4.3.22, 1.4.3.21, 1.4.3.6 | tynA [ECDH10B_1511] | -
UGLYCH: Ureidoglycolate hydrolase | H2O + 2 H+ + (-)-Ureidoglycolate -> CO2 + Glyoxylate + 2 Ammonium | cytosol | 3.5.3.19, 3.5.1.116 | allA [ECDH10B_0461] | -
TYROXDApp: Tyramine:oxygen oxidoreductase(deaminating)(flavin-containing) (periplasm) | H2O + O2 + Tyramine -> 4-Hydroxyphenylacetaldehyde + Hydrogen peroxide + Ammonium | periplasm | 1.4.3.4, 1.4.3.22, 1.4.9.2, 1.4.3.21, 1.4.99.4 | tynA [ECDH10B_1511] | -

Genes: tynA, allB, cynS, norV, norW, napB, napA, napC, napG, napH, hmp, nrfA, nrfB, nrfC, nrfD, allA